Enzymes (part 28 of 31)
KEGG BRITE hierarchy ko01000

[4. Lyases]
      K17217 mccB; cystathionine gamma-lyase / homocysteine desulfhydrase [EC:4.4.1.1 4.4.1.2]
    4.4.1.2 homocysteine desulfhydrase
      K17217 mccB; cystathionine gamma-lyase / homocysteine desulfhydrase [EC:4.4.1.1 4.4.1.2]
    4.4.1.3 dimethylpropiothetin dethiomethylase
      K16953 dddL; dimethylpropiothetin dethiomethylase [EC:4.4.1.3]
      K28067 dddP; dimethylpropiothetin dethiomethylase [EC:4.4.1.3]
      K28068 dddW; dimethylpropiothetin dethiomethylase [EC:4.4.1.3]
      K28069 dddY; dimethylpropiothetin dethiomethylase [EC:4.4.1.3]
    4.4.1.4 alliin lyase
    4.4.1.5 lactoylglutathione lyase
      K01759 GLO1, gloA; lactoylglutathione lyase [EC:4.4.1.5]
    4.4.1.9 L-3-cyanoalanine synthase
      K13034 ATCYSC1; L-3-cyanoalanine synthase/ cysteine synthase [EC:2.5.1.47 4.4.1.9]
    4.4.1.10 cysteine lyase
    4.4.1.11 methionine gamma-lyase
      K01761 E4.4.1.11; methionine-gamma-lyase [EC:4.4.1.11]
    4.4.1.13 cysteine-S-conjugate beta-lyase
      K00816 CCBL; kynurenine---oxoglutarate transaminase / cysteine-S-conjugate beta-lyase / glutamine---phenylpyruvate transaminase [EC:2.6.1.7 4.4.1.13 2.6.1.64]
      K01760 metC; cysteine-S-conjugate beta-lyase [EC:4.4.1.13]
      K14155 patB, malY; cysteine-S-conjugate beta-lyase [EC:4.4.1.13]
    4.4.1.14 1-aminocyclopropane-1-carboxylate synthase
      K01762 ACS; 1-aminocyclopropane-1-carboxylate synthase [EC:4.4.1.14]
      K20772 ACS1_2_6; 1-aminocyclopropane-1-carboxylate synthase 1/2/6 [EC:4.4.1.14]
    4.4.1.15 D-cysteine desulfhydrase
      K05396 dcyD; D-cysteine desulfhydrase [EC:4.4.1.15]
    4.4.1.16 selenocysteine lyase
      K01763 SCLY; selenocysteine lyase [EC:4.4.1.16]
      K11717 sufS; cysteine desulfurase / selenocysteine lyase [EC:2.8.1.7 4.4.1.16]
    4.4.1.17 holocytochrome-c synthase
      K01764 HCCS; cytochrome c heme-lyase [EC:4.4.1.17]
    4.4.1.19 phosphosulfolactate synthase
      K08097 comA; phosphosulfolactate synthase [EC:4.4.1.19]
    4.4.1.20 leukotriene-C4 synthase
      K00807 LTC4S; leukotriene-C4 synthase [EC:4.4.1.20]
    4.4.1.21 S-ribosylhomocysteine lyase
      K07173 luxS; S-ribosylhomocysteine lyase [EC:4.4.1.21]
    4.4.1.22 S-(hydroxymethyl)glutathione synthase
      K03396 gfa; S-(hydroxymethyl)glutathione synthase [EC:4.4.1.22]
    4.4.1.23 2-hydroxypropyl-CoM lyase
      K22363 etnE; 2-hydroxypropyl-CoM lyase [EC:4.4.1.23]
    4.4.1.24 (2R)-sulfolactate sulfo-lyase
      K16845 suyA; (2R)-sulfolactate sulfo-lyase subunit alpha [EC:4.4.1.24]
      K16846 suyB; (2R)-sulfolactate sulfo-lyase subunit beta [EC:4.4.1.24]
    4.4.1.25 L-cysteate sulfo-lyase
      K17950 cuyA; L-cysteate sulfo-lyase [EC:4.4.1.25]
    4.4.1.26 olivetolic acid cyclase
      K20508 OAC; olivetolic acid cyclase [EC:4.4.1.26]
    4.4.1.28 L-cysteine desulfidase
      K20021 E4.4.1.28; L-cysteine desulfidase [EC:4.4.1.28]
      K22207 LCD; L-cysteine desulfhydrase [EC:4.4.1.28]
      K28981 cds1; L-cysteine desulfidase [EC:4.4.1.28]
    4.4.1.29 phycobiliprotein cysteine-84 phycobilin lyase
    4.4.1.30 phycobiliprotein beta-cysteine-155 phycobilin lyase
    4.4.1.31 phycoerythrocyanin alpha-cysteine-84 phycoviolobilin lyase/isomerase
      K02631 pecE; phycoerythrocyanin alpha-cysteine-84 phycoviolobilin lyase/isomerase subunit PecE [EC:4.4.1.31]
      K02632 pecF; phycoerythrocyanin alpha-cysteine-84 phycoviolobilin lyase/isomerase subunit PecF [EC:4.4.1.31]
    4.4.1.32 C-phycocyanin alpha-cysteine-84 phycocyanobilin lyase
      K02288 cpcE; phycocyanobilin lyase subunit alpha [EC:4.4.1.32]
      K02289 cpcF; phycocyanobilin lyase subunit beta [EC:4.4.1.32]
    4.4.1.33 R-phycocyanin alpha-cysteine-84 phycourobilin lyase/isomerase
      K20713 rpcG; R-phycocyanin alpha-cysteine-84 phycourobilin lyase/isomerase [EC:4.4.1.33]
    4.4.1.34 isoprene-epoxide---glutathione S-transferase
      K21106 isoI; isoprene-epoxide---glutathione S-transferase [EC:4.4.1.34]
    4.4.1.35 L-cystine beta-lyase
      K21623 CORI3; L-cystine beta-lyase [EC:4.4.1.35]
    4.4.1.36 hercynylcysteine S-oxide lyase
      K18913 egtE; hercynylcysteine S-oxide lyase [EC:4.4.1.36]
      K20247 EGT2; hercynylcysteine S-oxide lyase [EC:4.4.1.36]
    4.4.1.37 intrinsic cysteine-dependent pyridinium-3,5-bisthiocarboxylic acid mononucleotide synthase
      K06864 larE; cysteine-dependent pyridinium-3,5-bisthiocarboxylic acid mononucleotide synthase [EC:4.4.1.37 4.4.1.45]
    4.4.1.38 isethionate sulfite-lyase
      K25261 islA; isethionate sulfite-lyase [EC:4.4.1.38]
    4.4.1.39 C-phycoerythrin alpha-cysteine-82 phycoerythrobilin lyase
    4.4.1.40 C-phycoerythrin beta-cysteine-48/59 phycoerythrobilin lyase
    4.4.1.41 (2S)-3-sulfopropanediol sulfolyase
      K25264 hpsG; (2S)-3-sulfopropanediol sulfolyase [EC:4.4.1.41]
    4.4.1.42 S-adenosyl-L-methionine lyase
      K21534 SAMase; Enterobacteria phage S-adenosyl-L-methionine lyase [EC:4.4.1.42]
    4.4.1.43 canavanine-gamma-lyase
      K26365 cangL; canavanine-gamma-lyase [EC:4.4.1.43]
    4.4.1.44 2-(S-pantetheinyl)-carbapenam-3-carboxylate synthase
      K18563 thnL; 2-(S-pantetheinyl)-carbapenam-3-carboxylate synthase [EC:4.4.1.44]
    4.4.1.45 extrinsic cysteine-dependent pyridinium-3,5-bisthiocarboxylic acid mononucleotide synthase
      K06864 larE; cysteine-dependent pyridinium-3,5-bisthiocarboxylic acid mononucleotide synthase [EC:4.4.1.37 4.4.1.45]
    4.4.1.46 6-(L-cystein-S-yl)-6-deoxy-5'-guanylate lyase
4.5 Carbon-halide lyases
  4.5.1 Carbon-halide lyases (only sub-subclass identified to date)
    4.5.1.1 DDT-dehydrochlorinase
      K22678 dhl1; DDT-dehydrochlorinase [EC:4.5.1.1]
    4.5.1.2 3-chloro-D-alanine dehydrochlorinase
    4.5.1.3 dichloromethane dehalogenase
      K17070 dcmA; dichloromethane dehalogenase [EC:4.5.1.3]
    4.5.1.4 L-2-amino-4-chloropent-4-enoate dehydrochlorinase
    4.5.1.5 S-carboxymethylcysteine synthase
4.6 Phosphorus-oxygen lyases
  4.6.1 Phosphorus-oxygen lyases (only sub-subclass identified to date)
    4.6.1.1 adenylate cyclase
      K01768 E4.6.1.1; adenylate cyclase [EC:4.6.1.1]
      K05851 cyaA; adenylate cyclase, class 1 [EC:4.6.1.1]
      K05873 cyaB; adenylate cyclase, class 2 [EC:4.6.1.1]
      K08041 ADCY1; adenylate cyclase 1 [EC:4.6.1.1]
      K08042 ADCY2; adenylate cyclase 2 [EC:4.6.1.1]
      K08043 ADCY3; adenylate cyclase 3 [EC:4.6.1.1]
      K08044 ADCY4; adenylate cyclase 4 [EC:4.6.1.1]
      K08045 ADCY5; adenylate cyclase 5 [EC:4.6.1.1]
      K08046 ADCY6; adenylate cyclase 6 [EC:4.6.1.1]
      K08047 ADCY7; adenylate cyclase 7 [EC:4.6.1.1]
      K08048 ADCY8; adenylate cyclase 8 [EC:4.6.1.1]
      K08049 ADCY9; adenylate cyclase 9 [EC:4.6.1.1]
      K11029 cyaA; anthrax edema toxin adenylate cyclase [EC:4.6.1.1]
      K11265 ADCY10; adenylate cyclase 10 [EC:4.6.1.1]
      K22944 cyaA; bifunctional hemolysin/adenylate cyclase [EC:4.6.1.1]
    4.6.1.2 guanylate cyclase
      K01769 E4.6.1.2; guanylate cyclase, other [EC:4.6.1.2]
      K12318 GUCY1A; guanylate cyclase soluble subunit alpha [EC:4.6.1.2]
      K12319 GUCY1B; guanylate cyclase soluble subunit beta [EC:4.6.1.2]
      K12320 GUCY2C; heat-stable enterotoxin receptor [EC:4.6.1.2]
      K12321 GUCY2D_E; guanylate cyclase 2D/E [EC:4.6.1.2]
      K12322 GUCY2F; guanylate cyclase 2F [EC:4.6.1.2]
      K12323 NPR1, ANPRA; atrial natriuretic peptide receptor 1 [EC:4.6.1.2]
      K12324 NPR2, ANPRB; atrial natriuretic peptide receptor 2 [EC:4.6.1.2]
      K22600 GUCY2G; guanylate cyclase 2G [EC:4.6.1.2]
      K27625 PSKR1; phytosulfokine receptor 1 [EC:2.7.11.1 4.6.1.2]
      K28089 PEPR; leucine-rich repeat receptor-like protein kinase PEPR [EC:2.7.11.1 4.6.1.2]
      K29022 GC1; guanylate cyclase [EC:4.6.1.2]
    4.6.1.6 cytidylate cyclase
      K27604 pycC; cytidylate cyclase [EC:4.6.1.6]
    4.6.1.12 2-C-methyl-D-erythritol 2,4-cyclodiphosphate synthase
      K01770 ispF; 2-C-methyl-D-erythritol 2,4-cyclodiphosphate synthase [EC:4.6.1.12]
      K12506 ispDF; 2-C-methyl-D-erythritol 4-phosphate cytidylyltransferase / 2-C-methyl-D-erythritol 2,4-cyclodiphosphate synthase [EC:2.7.7.60 4.6.1.12]
    4.6.1.13 phosphatidylinositol diacylglycerol-lyase
      K01771 plc; 1-phosphatidylinositol phosphodiesterase [EC:4.6.1.13]
    4.6.1.14 glycosylphosphatidylinositol diacylglycerol-lyase
      K06038 E4.6.1.14; glycosylphosphatidylinositol diacylglycerol-lyase [EC:4.6.1.14]
    4.6.1.15 FAD-AMP lyase (cyclizing)
      K00863 DAK, TKFC; triose/dihydroxyacetone kinase / FAD-AMP lyase (cyclizing) [EC:2.7.1.28 2.7.1.29 4.6.1.15]
    4.6.1.16 tRNA-intron lyase
      K01170 endA; tRNA-intron endonuclease, archaea type [EC:4.6.1.16]
      K15322 TSEN2; tRNA-splicing endonuclease subunit Sen2 [EC:4.6.1.16]
      K15323 TSEN34; tRNA-splicing endonuclease subunit Sen34 [EC:4.6.1.16]
    4.6.1.17 cyclic pyranopterin monophosphate synthase
      K03637 moaC, CNX3; cyclic pyranopterin monophosphate synthase [EC:4.6.1.17]
      K20967 MOCS1; GTP 3',8-cyclase / cyclic pyranopterin monophosphate synthase [EC:4.1.99.22 4.6.1.17]
    4.6.1.18 pancreatic ribonuclease
      K01168 RNASE1_2; pancreatic ribonuclease [EC:4.6.1.18]
    4.6.1.19 ribonuclease T2
      K01166 RNASET2; ribonuclease T2 [EC:4.6.1.19]
    4.6.1.20 ribonuclease U2
      K23175 RNU2; ribonuclease U2 [EC:4.6.1.20]
    4.6.1.21 Enterobacter ribonuclease
      K01169 rna; ribonuclease I (enterobacter ribonuclease) [EC:4.6.1.21]
    4.6.1.22 Bacillus subtilis ribonuclease
    4.6.1.23 ribotoxin
      K01171 sar; rRNA endonuclease [EC:4.6.1.23]
    4.6.1.24 ribonuclease T1
      K01167 rnaSA; ribonuclease T1 [EC:4.6.1.24]
    4.6.1.25 bacteriophage T4 restriction endoribonuclease RegB
      K05345 regB; Straboviridae restriction endoribonuclease [EC:4.6.1.25]
    4.6.1.26 uridylate cyclase
      K27603 pycC; uridylate cyclase [EC:4.6.1.26]
4.7 carbon-phosphorus lyases
  4.7.1 carbon-phosphorus lyases (only sub-subclass identified to date)
    4.7.1.1 alpha-D-ribose 1-methylphosphonate 5-phosphate C-P-lyase
      K06163 phnJ; alpha-D-ribose 1-methylphosphonate 5-phosphate C-P lyase [EC:4.7.1.1]
4.8 Nitrogen-oxygen lyases
  4.8.1 Hydro-lyases
    4.8.1.1 L-piperazate synthase
      K25585 ktzT; L-piperazate synthase [EC:4.8.1.1]
    4.8.1.2 aliphatic aldoxime dehydratase
      K13028 oxdA; aliphatic aldoxime dehydratase [EC:4.8.1.2]
    4.8.1.3 indoleacetaldoxime dehydratase
      K11868 CYP71A13; indoleacetaldoxime dehydratase [EC:4.8.1.3]
    4.8.1.4 phenylacetaldoxime dehydratase
      K10566 oxdB; phenylacetaldoxime dehydratase [EC:4.8.1.4]
    4.8.1.5 thiohydroximate-O-sulfate sulfate/sulfur-lyase (nitrile-forming)
      K26380 NSP; thiohydroximate-O-sulfate sulfate/sulfur-lyase (nitrile-forming) [EC:4.8.1.5]
    4.8.1.6 N-(sulfonatooxy)alkenimidothioic acid sulfate-lyase (epithionitrile-forming)
      K26381 ESP; N-(sulfonatooxy)alkenimidothioic acid sulfate-lyase (epithionitrile-forming) [EC:4.8.1.6]
    4.8.1.7 phenyl-N-(sulfonatooxy)methanimidothioate sulfolyase
      K26382 TFP; phenyl-N-(sulfonatooxy)methanimidothioate sulfolyase [EC:4.8.1.7]
    4.8.1.8 N-(sulfonatooxy)prop-2-enimidothioate sulfolyase
      K26383 TFP; N-(sulfonatooxy)prop-2-enimidothioate sulfolyase [EC:4.8.1.8]
4.98 ATP-independent chelatases
  4.98.1 Forming coordination complexes
    4.98.1.1 protoporphyrin ferrochelatase
      K01772 hemH, FECH; protoporphyrin/coproporphyrin ferrochelatase [EC:4.98.1.1 4.99.1.9]
4.99 Other lyases
  4.99.1 Sole sub-subclass for lyases that do not belong in the other subclasses
    4.99.1.2 alkylmercury lyase
      K00221 E4.99.1.2; alkylmercury lyase [EC:4.99.1.2]
    4.99.1.3 sirohydrochlorin cobaltochelatase
      K02190 cbiK; sirohydrochlorin cobaltochelatase [EC:4.99.1.3]
      K03795 cbiX; sirohydrochlorin cobaltochelatase [EC:4.99.1.3]
      K22011 cfbA; sirohydrochlorin cobalto/nickelchelatase [EC:4.99.1.3 4.99.1.11]
    4.99.1.4 sirohydrochlorin ferrochelatase
      K02302 cysG; uroporphyrin-III C-methyltransferase / precorrin-2 dehydrogenase / sirohydrochlorin ferrochelatase [EC:2.1.1.107 1.3.1.76 4.99.1.4]
      K02304 MET8; precorrin-2 dehydrogenase / sirohydrochlorin ferrochelatase [EC:1.3.1.76 4.99.1.4]
      K03794 sirB; sirohydrochlorin ferrochelatase [EC:4.99.1.4]
    4.99.1.8 heme ligase
      K17949 HDP; heme ligase [EC:4.99.1.8]
    4.99.1.9 coproporphyrin ferrochelatase
      K01772 hemH, FECH; protoporphyrin/coproporphyrin ferrochelatase [EC:4.98.1.1 4.99.1.9]
    4.99.1.10 magnesium dechelatase
      K22013 SGR, SGRL; magnesium dechelatase [EC:4.99.1.10]
    4.99.1.11 sirohydrochlorin nickelchelatase
      K22011 cfbA; sirohydrochlorin cobalto/nickelchelatase [EC:4.99.1.3 4.99.1.11]
    4.99.1.12 pyridinium-3,5-bisthiocarboxylic acid mononucleotide nickel chelatase
      K09121 larC; pyridinium-3,5-bisthiocarboxylic acid mononucleotide nickel chelatase [EC:4.99.1.12]

[5. Isomerases]
5.1 Racemases and epimerases
  5.1.1 Acting on amino acids and derivatives
    5.1.1.1 alanine racemase
      K01775 alr; alanine racemase [EC:5.1.1.1]
      K01798 alr-murF; Alr-MurF fusion protein [EC:5.1.1.1 6.3.2.10]
      K18348 vanT; serine/alanine racemase [EC:5.1.1.18 5.1.1.1]
      K29026 aar; alanine/glutamate racemase [EC:5.1.1.1 5.1.1.3]
    5.1.1.2 methionine racemase
    5.1.1.3 glutamate racemase
      K01776 murI; glutamate racemase [EC:5.1.1.3]
      K29026 aar; alanine/glutamate racemase [EC:5.1.1.1 5.1.1.3]
    5.1.1.4 proline racemase
      K01777 prdF; proline racemase [EC:5.1.1.4]
    5.1.1.5 lysine racemase
      K20707 E5.1.1.5; lysine racemase [EC:5.1.1.5]
    5.1.1.6 threonine racemase
    5.1.1.7 diaminopimelate epimerase
      K01778 dapF; diaminopimelate epimerase [EC:5.1.1.7]
    5.1.1.8 4-hydroxyproline epimerase
      K12658 lhpA; 4-hydroxyproline epimerase [EC:5.1.1.8]
    5.1.1.9 arginine racemase
    5.1.1.10 amino-acid racemase
      K25316 racX, ygeA; amino-acid racemase [EC:5.1.1.10]
      K25317 alr, bsrV; amino-acid racemase [EC:5.1.1.10]
    5.1.1.11 phenylalanine racemase (ATP-hydrolysing)
    5.1.1.12 ornithine racemase
      K21898 orr; ornithine racemase [EC:5.1.1.12]
    5.1.1.13 aspartate racemase
      K01779 racD; aspartate racemase [EC:5.1.1.13]
    5.1.1.14 nocardicin A epimerase
      K19105 nocJ; nocardicin-A epimerase [EC:5.1.1.14]
    5.1.1.15 2-aminohexano-6-lactam racemase
      K29020 E5.1.1.15; 2-aminohexano-6-lactam racemase [EC:5.1.1.15]
    5.1.1.16 protein-serine epimerase
    5.1.1.17 isopenicillin-N epimerase
      K04127 cefD; isopenicillin-N epimerase [EC:5.1.1.17]
    5.1.1.18 serine racemase
      K12235 SRR; serine racemase [EC:5.1.1.18]
      K18348 vanT; serine/alanine racemase [EC:5.1.1.18 5.1.1.1]
    5.1.1.19 O-ureido-serine racemase
      K19724 dcsC; O-ureido-serine racemase [EC:5.1.1.19]
    5.1.1.20 L-Ala-D/L-Glu epimerase
      K19802 ycjG, ykfB, dgcA; L-Ala-D/L-Glu epimerase / N-acetyl-D-glutamate racemase [EC:5.1.1.20 5.1.1.25]
    5.1.1.21 isoleucine 2-epimerase
      K20708 E5.1.1.21; isoleucine 2-epimerase [EC:5.1.1.21]
    5.1.1.22 4-hydroxyproline betaine 2-epimerase
      K21617 hpbD; 4-hydroxyproline betaine 2-epimerase [EC:5.1.1.22]
    5.1.1.23 UDP-N-acetyl-alpha-D-muramoyl-L-alanyl-L-glutamate epimerase
      K23170 murL; UDP-N-acetyl-alpha-D-muramoyl-L-alanyl-L-glutamate epimerase [EC:5.1.1.23]
    5.1.1.24 histidine racemase
      K01780 cntK; histidine racemase [EC:5.1.1.24]
    5.1.1.25 N-acetyl-D-glutamate racemase
      K19802 ycjG, ykfB, dgcA; L-Ala-D/L-Glu epimerase / N-acetyl-D-glutamate racemase [EC:5.1.1.20 5.1.1.25]
    5.1.1.26 cysteate racemase
    5.1.1.27 cysteinolate racemase
  5.1.2 Acting on hydroxy acids and derivatives
    5.1.2.1 lactate racemase
      K22373 larA; lactate racemase [EC:5.1.2.1]
    5.1.2.2 mandelate racemase
      K01781 mdlA; mandelate racemase [EC:5.1.2.2]
    5.1.2.3 3-hydroxybutyryl-CoA epimerase
      K01782 fadJ; 3-hydroxyacyl-CoA dehydrogenase / enoyl-CoA hydratase / 3-hydroxybutyryl-CoA epimerase [EC:1.1.1.35 4.2.1.17 5.1.2.3]
      K01825 fadB; 3-hydroxyacyl-CoA dehydrogenase / enoyl-CoA hydratase / 3-hydroxybutyryl-CoA epimerase / enoyl-CoA isomerase [EC:1.1.1.35 4.2.1.17 5.1.2.3 5.3.3.8]
    5.1.2.4 acetoin racemase
    5.1.2.5 tartrate epimerase
    5.1.2.6 isocitrate epimerase
    5.1.2.7 tagaturonate epimerase
      K21619 uxaE; tagaturonate epimerase [EC:5.1.2.7]
    5.1.2.8 2-amino-1-hydroxyethylphosphonate racemase
  5.1.3 Acting on carbohydrates and derivatives
    5.1.3.1 ribulose-phosphate 3-epimerase
      K01783 rpe, RPE; ribulose-phosphate 3-epimerase [EC:5.1.3.1]
    5.1.3.2 UDP-glucose 4-epimerase
      K01784 galE, GALE; UDP-glucose 4-epimerase [EC:5.1.3.2]
      K17716 capD; UDP-glucose 4-epimerase [EC:5.1.3.2]
    5.1.3.3 aldose 1-epimerase
      K01785 galM, GALM; aldose 1-epimerase [EC:5.1.3.3]
    5.1.3.4 L-ribulose-5-phosphate 4-epimerase
      K03077 araD, ulaF, sgaE, sgbE; L-ribulose-5-phosphate 4-epimerase [EC:5.1.3.4]
    5.1.3.5 UDP-arabinose 4-epimerase
      K12448 UXE, uxe; UDP-arabinose 4-epimerase [EC:5.1.3.5]
    5.1.3.6 UDP-glucuronate 4-epimerase
      K08679 GAE, cap1J; UDP-glucuronate 4-epimerase [EC:5.1.3.6]
    5.1.3.7 UDP-N-acetylglucosamine 4-epimerase
      K02473 wbpP; UDP-N-acetylglucosamine/UDP-N-acetyl-alpha-D-glucosaminouronate 4-epimerase [EC:5.1.3.7 5.1.3.45]
    5.1.3.8 N-acylglucosamine 2-epimerase
      K01787 RENBP; N-acylglucosamine 2-epimerase [EC:5.1.3.8]
    5.1.3.9 N-acylglucosamine-6-phosphate 2-epimerase
      K01788 nanE; N-acylglucosamine-6-phosphate 2-epimerase [EC:5.1.3.9]
      K13967 nanEK; N-acetylmannosamine-6-phosphate 2-epimerase / N-acetylmannosamine kinase [EC:5.1.3.9 2.7.1.60]
    5.1.3.10 CDP-paratose 2-epimerase
      K12454 rfbE; CDP-paratose 2-epimerase [EC:5.1.3.10]
    5.1.3.11 cellobiose epimerase
      K16213 cbe, mbe; cellobiose epimerase [EC:5.1.3.11]
    5.1.3.13 dTDP-4-dehydrorhamnose 3,5-epimerase
      K01790 rfbC, rmlC; dTDP-4-dehydrorhamnose 3,5-epimerase [EC:5.1.3.13]
      K23987 rfbCD, rmlCD; dTDP-4-dehydrorhamnose 3,5-epimerase/reductase [EC:5.1.3.13 1.1.1.133]
    5.1.3.14 UDP-N-acetylglucosamine 2-epimerase (non-hydrolysing)
      K01791 wecB; UDP-N-acetylglucosamine 2-epimerase (non-hydrolysing) [EC:5.1.3.14]
    5.1.3.15 glucose-6-phosphate 1-epimerase
      K01792 E5.1.3.15; glucose-6-phosphate 1-epimerase [EC:5.1.3.15]
    5.1.3.16 UDP-glucosamine 4-epimerase
    5.1.3.17 heparosan-N-sulfate-glucuronate 5-epimerase
      K01793 GLCE; heparosan-N-sulfate-glucuronate 5-epimerase [EC:5.1.3.17]
    5.1.3.18 GDP-mannose 3,5-epimerase
      K10046 GME; GDP-D-mannose 3', 5'-epimerase [EC:5.1.3.18 5.1.3.-]
    5.1.3.19 chondroitin-glucuronate 5-epimerase
      K01794 DSE; chondroitin-glucuronate 5-epimerase [EC:5.1.3.19]
    5.1.3.20 ADP-glyceromanno-heptose 6-epimerase
      K03274 gmhD, rfaD; ADP-L-glycero-D-manno-heptose 6-epimerase [EC:5.1.3.20]
    5.1.3.21 maltose epimerase
    5.1.3.22 L-ribulose-5-phosphate 3-epimerase
      K03079 ulaE, sgaU, sgbU; L-ribulose-5-phosphate 3-epimerase [EC:5.1.3.22]
    5.1.3.23 UDP-2,3-diacetamido-2,3-dideoxyglucuronic acid 2-epimerase
      K13019 wbpI, wlbD; UDP-GlcNAc3NAcA epimerase [EC:5.1.3.23]
    5.1.3.24 N-acetylneuraminate epimerase
      K17948 nanM; N-acetylneuraminate epimerase [EC:5.1.3.24]
    5.1.3.25 dTDP-L-rhamnose 4-epimerase
      K17947 wbiB; dTDP-L-rhamnose 4-epimerase [EC:5.1.3.25]
    5.1.3.26 N-acetyl-alpha-D-glucosaminyl-diphospho-ditrans,octacis-undecaprenol 4-epimerase
      K19997 gnu; GlcNAc-P-P-Und epimerase [EC:5.1.3.26]
    5.1.3.27 dTDP-4-dehydro-6-deoxy-D-glucose 3-epimerase
      K13312 tylJ, gerF; dTDP-4-dehydro-6-deoxy-D-glucose 3-epimerase [EC:5.1.3.27]
      K19855 novW; dTDP-4-dehydro-6-deoxy-D-glucose 3-epimerase [EC:5.1.3.27]
    5.1.3.28 UDP-N-acetyl-L-fucosamine synthase
      K24258 wbjD; UDP-N-acetyl-L-fucosamine synthase [EC:5.1.3.28]
    5.1.3.29 L-fucose mutarotase
      K02431 fucU, FUOM; L-fucose mutarotase [EC:5.1.3.29]
      K29028 E5.1.3.29; L-fucose mutarotase [EC:5.1.3.29]
    5.1.3.30 D-psicose 3-epimerase
      K18910 dpe, lre; D-psicose/D-tagatose/L-ribulose 3-epimerase [EC:5.1.3.30 5.1.3.31]
    5.1.3.31 D-tagatose 3-epimerase
      K18910 dpe, lre; D-psicose/D-tagatose/L-ribulose 3-epimerase [EC:5.1.3.30 5.1.3.31]
    5.1.3.32 L-rhamnose mutarotase
      K03534 rhaM; L-rhamnose mutarotase [EC:5.1.3.32]
    5.1.3.33 2-epi-5-epi-valiolone epimerase
      K20431 cetB, valD; 2-epi-5-epi-valiolone epimerase [EC:5.1.3.33]
    5.1.3.34 monoglucosyldiacylglycerol epimerase
      K20024 mgdE; monoglucosyldiacylglycerol epimerase [EC:5.1.3.34]
    5.1.3.35 2-epi-5-epi-valiolone 7-phosphate 2-epimerase
      K19974 acbO; 2-epi-5-epi-valiolone 7-phosphate 2-epimerase [EC:5.1.3.35]
    5.1.3.36 heparosan-glucuronate 5-epimerase
    5.1.3.37 mannuronan 5-epimerase
      K01795 algG; mannuronan 5-epimerase [EC:5.1.3.37]
    5.1.3.38 D-erythrulose 1-phosphate 3-epimerase
      K21909 eryC; D-erythrulose 1-phosphate 3-epimerase [EC:5.1.3.38]
    5.1.3.40 D-tagatose 6-phosphate 4-epimerase
      K21622 tag6PK; D-tagatose 6-phosphate 4-epimerase [EC:5.1.3.40]
    5.1.3.41 fructoselysine 3-epimerase
      K10709 frlC; fructoselysine 3-epimerase [EC:5.1.3.41]
    5.1.3.42 D-glucosamine-6-phosphate 4-epimerase
      K28125 K28125; D-glucosamine-6-phosphate 4-epimerase [EC:5.1.3.42]
    5.1.3.43 sulfoquinovose mutarotase
      K28636 E5.1.3.43; sulfoquinovose mutarotase [EC:5.1.3.43]
    5.1.3.44 mannose 2-epimerase
      K24671 mne; mannose 2-epimerase [EC:5.1.3.44]
    5.1.3.45 UDP-N-acetyl-alpha-D-glucosaminouronate 4-epimerase
      K02473 wbpP; UDP-N-acetylglucosamine/UDP-N-acetyl-alpha-D-glucosaminouronate 4-epimerase [EC:5.1.3.7 5.1.3.45]
      K22925 tviC, vipB; UDP-N-acetyl-alpha-D-glucosaminouronate 4-epimerase [EC:5.1.3.45]
  5.1.99 Acting on other compounds
    5.1.99.1 methylmalonyl-CoA epimerase
      K05606 MCEE, epi; methylmalonyl-CoA/ethylmalonyl-CoA epimerase [EC:5.1.99.1]
    5.1.99.2 16-hydroxysteroid epimerase
    5.1.99.3 allantoin racemase
      K16841 hpxA; allantoin racemase [EC:5.1.99.3]
    5.1.99.4 alpha-methylacyl-CoA racemase
      K01796 AMACR, mcr; alpha-methylacyl-CoA racemase [EC:5.1.99.4]
    5.1.99.5 hydantoin racemase
    5.1.99.6 NAD(P)H-hydrate epimerase
      K17759 NAXE, nnrE; NAD(P)H-hydrate epimerase [EC:5.1.99.6]
      K23997 nnr; ADP-dependent NAD(P)H-hydrate dehydratase / NAD(P)H-hydrate epimerase [EC:4.2.1.136 5.1.99.6]
      K23998 PPOX; pyridoxal 5'-phosphate synthase / NAD(P)H-hydrate epimerase [EC:1.4.3.5 5.1.99.6]
    5.1.99.7 dihydroneopterin triphosphate 2'-epimerase
      K07589 folX; D-erythro-7,8-dihydroneopterin triphosphate epimerase [EC:5.1.99.7]
    5.1.99.8 7,8-dihydroneopterin epimerase
      K01633 folB; 7,8-dihydroneopterin aldolase/epimerase/oxygenase [EC:4.1.2.25 5.1.99.8 1.13.11.81]
5.2 cis-trans-Isomerases
  5.2.1 cis-trans Isomerases (only sub-subclass identified to date)
    5.2.1.1 maleate isomerase
      K01799 nicE, maiA; maleate isomerase [EC:5.2.1.1]
    5.2.1.2 maleylacetoacetate isomerase
      K01800 maiA, GSTZ1; maleylacetoacetate isomerase [EC:5.2.1.2]
    5.2.1.4 maleylpyruvate isomerase
      K01801 nagL; maleylpyruvate isomerase [EC:5.2.1.4]
      K16163 K16163; maleylpyruvate isomerase [EC:5.2.1.4]
    5.2.1.5 linoleate isomerase
    5.2.1.6 furylfuramide isomerase
    5.2.1.8 peptidylprolyl isomerase
      K01802 E5.2.1.8; peptidylprolyl isomerase [EC:5.2.1.8]
      K03767 PPIA; peptidyl-prolyl cis-trans isomerase A (cyclophilin A) [EC:5.2.1.8]
      K03768 PPIB, ppiB; peptidyl-prolyl cis-trans isomerase B (cyclophilin B) [EC:5.2.1.8]
      K03769 ppiC; peptidyl-prolyl cis-trans isomerase C [EC:5.2.1.8]
      K03770 ppiD; peptidyl-prolyl cis-trans isomerase D [EC:5.2.1.8]
      K03771 surA; peptidyl-prolyl cis-trans isomerase SurA [EC:5.2.1.8]
      K03772 fkpA; FKBP-type peptidyl-prolyl cis-trans isomerase FkpA [EC:5.2.1.8]
      K03773 fklB; FKBP-type peptidyl-prolyl cis-trans isomerase FklB [EC:5.2.1.8]
      K03774 slpA; FKBP-type peptidyl-prolyl cis-trans isomerase SlpA [EC:5.2.1.8]
      K03775 slyD; FKBP-type peptidyl-prolyl cis-trans isomerase SlyD [EC:5.2.1.8]
      K05864 PPID, CYPD; peptidyl-prolyl isomerase D [EC:5.2.1.8]
      K07533 prsA; foldase protein PrsA [EC:5.2.1.8]
      K09563 PPIC, CYPC; peptidyl-prolyl isomerase C (cyclophilin C) [EC:5.2.1.8]
      K09564 PPIE; peptidyl-prolyl isomerase E (cyclophilin E) [EC:5.2.1.8]
      K09565 PPIF; peptidyl-prolyl isomerase F (cyclophilin D) [EC:5.2.1.8]
      K09566 PPIG; peptidyl-prolyl isomerase G (cyclophilin G) [EC:5.2.1.8]
      K09567 PPIH, CYPH; peptidyl-prolyl isomerase H (cyclophilin H) [EC:5.2.1.8]
      K09568 FKBP1; FK506-binding protein 1 [EC:5.2.1.8]
      K09569 FKBP2; FK506-binding protein 2 [EC:5.2.1.8]
      K09570 FKBP3; FK506-binding protein 3 [EC:5.2.1.8]
      K09571 FKBP4_5; FK506-binding protein 4/5 [EC:5.2.1.8]
      K09572 FKBP6; FK506-binding protein 6 [EC:5.2.1.8]
      K09573 FKBP7; FK506-binding protein 7 [EC:5.2.1.8]
      K09574 FKBP8; FK506-binding protein 8 [EC:5.2.1.8]
      K09575 FKBP9_10; FK506-binding protein 9/10 [EC:5.2.1.8]
      K09576 FKBP11; FK506-binding protein 11 [EC:5.2.1.8]
      K09577 FKBP14; FK506-binding protein 14 [EC:5.2.1.8]
      K09578 PIN1; peptidyl-prolyl cis-trans isomerase NIMA-interacting 1 [EC:5.2.1.8]
      K09579 PIN4; peptidyl-prolyl cis-trans isomerase NIMA-interacting 4 [EC:5.2.1.8]
      K10598 PPIL2, CYC4, CHP60; peptidyl-prolyl cis-trans isomerase-like 2 [EC:5.2.1.8]
      K12733 PPIL1; peptidyl-prolyl cis-trans isomerase-like 1 [EC:5.2.1.8]
      K12734 PPIL3; peptidyl-prolyl cis-trans isomerase-like 3 [EC:5.2.1.8]
      K12735 PPIL4; peptidyl-prolyl cis-trans isomerase-like 4 [EC:5.2.1.8]
      K12736 PPWD1; peptidylprolyl isomerase domain and WD repeat-containing protein 1 [EC:5.2.1.8]
      K12737 SDCCAG10; peptidyl-prolyl cis-trans isomerase SDCCAG10 [EC:5.2.1.8]
      K12739 PPIL6; peptidyl-prolyl cis-trans isomerase-like 6 [EC:5.2.1.8]
      K14826 FPR3_4; FK506-binding nuclear protein [EC:5.2.1.8]
      K27682 CYP38; peptidylprolyl isomerase (cyclophilin 38) [EC:5.2.1.8]
    5.2.1.9 farnesol 2-isomerase
    5.2.1.10 2-chloro-4-carboxymethylenebut-2-en-1,4-olide isomerase
    5.2.1.12 zeta-carotene isomerase
      K15744 Z-ISO; zeta-carotene isomerase [EC:5.2.1.12]
    5.2.1.13 prolycopene isomerase
      K09835 crtISO, crtH; prolycopene isomerase [EC:5.2.1.13]
    5.2.1.14 beta-carotene isomerase
      K17911 DWARF27; beta-carotene isomerase [EC:5.2.1.14]
5.3 Intramolecular oxidoreductases
  5.3.1 Interconverting aldoses and ketoses, and related compounds
    5.3.1.1 triose-phosphate isomerase
      K01803 TPI, tpiA; triosephosphate isomerase (TIM) [EC:5.3.1.1]
    5.3.1.3 D-arabinose isomerase
      K01818 fucI; L-fucose/D-arabinose isomerase [EC:5.3.1.25 5.3.1.3]
    5.3.1.4 L-arabinose isomerase
      K01804 araA; L-arabinose isomerase [EC:5.3.1.4]
    5.3.1.5 xylose isomerase
      K01805 xylA; xylose isomerase [EC:5.3.1.5]
    5.3.1.6 ribose-5-phosphate isomerase
      K01807 rpiA; ribose 5-phosphate isomerase A [EC:5.3.1.6]
      K01808 rpiB; ribose 5-phosphate isomerase B [EC:5.3.1.6]
    5.3.1.7 mannose isomerase
      K29027 E5.3.1.7; mannose isomerase [EC:5.3.1.7]
    5.3.1.8 mannose-6-phosphate isomerase
      K01809 manA, MPI; mannose-6-phosphate isomerase [EC:5.3.1.8]
      K15916 pgi-pmi; glucose/mannose-6-phosphate isomerase [EC:5.3.1.9 5.3.1.8]
      K16011 algA, xanB, rfbA, wbpW, pslB; mannose-1-phosphate guanylyltransferase / mannose-6-phosphate isomerase [EC:2.7.7.13 5.3.1.8]
      K28465 pmi; mannose-6-phosphate isomerase [EC:5.3.1.8]
    5.3.1.9 glucose-6-phosphate isomerase
      K01810 GPI, pgi; glucose-6-phosphate isomerase [EC:5.3.1.9]
      K06859 pgi1; glucose-6-phosphate isomerase, archaeal [EC:5.3.1.9]
      K13810 tal-pgi; transaldolase / glucose-6-phosphate isomerase [EC:2.2.1.2 5.3.1.9]
      K15916 pgi-pmi; glucose/mannose-6-phosphate isomerase [EC:5.3.1.9 5.3.1.8]
    5.3.1.12 glucuronate isomerase
      K01812 uxaC; glucuronate isomerase [EC:5.3.1.12]
    5.3.1.13 arabinose-5-phosphate isomerase
      K02467 gutQ; arabinose 5-phosphate isomerase [EC:5.3.1.13]
      K06041 kdsD, kpsF; arabinose-5-phosphate isomerase [EC:5.3.1.13]
    5.3.1.14 L-rhamnose isomerase
      K01813 rhaA; L-rhamnose isomerase [EC:5.3.1.14]
      K01820 rhaA; L-rhamnose isomerase / sugar isomerase [EC:5.3.1.14 5.3.1.-]
    5.3.1.15 D-lyxose ketol-isomerase
      K09988 lyxA; D-lyxose ketol-isomerase [EC:5.3.1.15]
    5.3.1.16 1-(5-phosphoribosyl)-5-[(5-phosphoribosylamino)methylideneamino]imidazole-4-carboxamide isomerase
      K01814 hisA; phosphoribosylformimino-5-aminoimidazole carboxamide ribotide isomerase [EC:5.3.1.16]
      K24017 priA; phosphoribosyl isomerase A [EC:5.3.1.16 5.3.1.24]
    5.3.1.17 5-dehydro-4-deoxy-D-glucuronate isomerase
      K01815 kduI; 4-deoxy-L-threo-5-hexosulose-uronate ketol-isomerase [EC:5.3.1.17]
    5.3.1.20 ribose isomerase
    5.3.1.21 corticosteroid side-chain-isomerase
    5.3.1.22 hydroxypyruvate isomerase
      K01816 hyi, gip; hydroxypyruvate isomerase [EC:5.3.1.22]
    5.3.1.23 S-methyl-5-thioribose-1-phosphate isomerase
      K08963 mtnA; methylthioribose-1-phosphate isomerase [EC:5.3.1.23]
    5.3.1.24 phosphoribosylanthranilate isomerase
      K01817 trpF; phosphoribosylanthranilate isomerase [EC:5.3.1.24]
      K13498 trpCF; indole-3-glycerol phosphate synthase / phosphoribosylanthranilate isomerase [EC:4.1.1.48 5.3.1.24]
      K13501 TRP1; anthranilate synthase / indole-3-glycerol phosphate synthase / phosphoribosylanthranilate isomerase [EC:4.1.3.27 4.1.1.48 5.3.1.24]
      K24017 priA; phosphoribosyl isomerase A [EC:5.3.1.16 5.3.1.24]
    5.3.1.25 L-fucose isomerase
      K01818 fucI; L-fucose/D-arabinose isomerase [EC:5.3.1.25 5.3.1.3]
    5.3.1.26 galactose-6-phosphate isomerase
      K01819 lacA_B; galactose-6-phosphate isomerase [EC:5.3.1.26]
    5.3.1.27 6-phospho-3-hexuloisomerase
      K08094 hxlB; 6-phospho-3-hexuloisomerase [EC:5.3.1.27]
      K13831 hps-phi; 3-hexulose-6-phosphate synthase / 6-phospho-3-hexuloisomerase [EC:4.1.2.43 5.3.1.27]
    5.3.1.28 D-sedoheptulose-7-phosphate isomerase
      K03271 gmhA, lpcA; D-sedoheptulose 7-phosphate isomerase [EC:5.3.1.28]
    5.3.1.29 ribose-1,5-bisphosphate isomerase
      K18237 K18237; ribose 1,5-bisphosphate isomerase [EC:5.3.1.29]
    5.3.1.30 5-deoxy-glucuronate isomerase
      K03337 iolB; 5-deoxy-glucuronate isomerase [EC:5.3.1.30]
    5.3.1.31 sulfoquinovose isomerase
      K18479 yihS; sulfoquinovose isomerase [EC:5.3.1.31]
      K28652 sqvD; sulfoquinovose isomerase [EC:5.3.1.31]
    5.3.1.32 (4S)-4-hydroxy-5-phosphooxypentane-2,3-dione isomerase
      K11530 lsrG; (4S)-4-hydroxy-5-phosphonooxypentane-2,3-dione isomerase [EC:5.3.1.32]
    5.3.1.33 L-erythrulose-1-phosphate isomerase
      K21910 eryH, lerI; L-erythrulose 1-phosphate isomerase [EC:5.3.1.33]
    5.3.1.34 D-erythrulose 4-phosphate isomerase
      K21911 eryI; D-erythrulose 4-phosphate isomerase [EC:5.3.1.34]
    5.3.1.35 2-dehydrotetronate isomerase
      K22131 otnI; 2-dehydrotetronate isomerase [EC:5.3.1.35]
    5.3.1.36 D-apiose isomerase
      K24672 apsI; D-apiose isomerase [EC:5.3.1.36]
    5.3.1.37 4-deoxy-4-sulfo-D-erythrose isomerase
      K28646 sqwI; 4-deoxy-4-sulfo-D-erythrose isomerase [EC:5.3.1.37]
  5.3.2 Interconverting keto- and enol-groups
    5.3.2.1 phenylpyruvate tautomerase
      K07253 MIF; phenylpyruvate tautomerase [EC:5.3.2.1]
    5.3.2.2 oxaloacetate tautomerase
      K29029 FAHD2, ycgM, yisK; oxaloacetate tautomerase [EC:5.3.2.2]
    5.3.2.3 TDP-4-oxo-6-deoxy-alpha-D-glucose-3,4-oxoisomerase (dTDP-3-dehydro-6-deoxy-alpha-D-galactopyranose-forming)
      K20679 fdtA; TDP-4-oxo-6-deoxy-alpha-D-glucose-3,4-oxoisomerase [EC:5.3.2.3]
    5.3.2.4 TDP-4-oxo-6-deoxy-alpha-D-glucose-3,4-oxoisomerase (dTDP-3-dehydro-6-deoxy-alpha-D-glucopyranose-forming)
      K19853 tyl1a; TDP-4-oxo-6-deoxy-alpha-D-glucose-3,4-oxoisomerase [EC:5.3.2.4]
      K24249 qdtA; TDP-4-oxo-6-deoxy-alpha-D-glucose-3,4-oxoisomerase [EC:5.3.2.4]
    5.3.2.5 2,3-diketo-5-methylthiopentyl-1-phosphate enolase
      K08965 mtnW; 2,3-diketo-5-methylthiopentyl-1-phosphate enolase [EC:5.3.2.5]
    5.3.2.6 2-hydroxymuconate tautomerase
      K01821 praC, xylH; 4-oxalocrotonate tautomerase [EC:5.3.2.6]
    5.3.2.7 ascopyrone tautomerase
    5.3.2.8 4-oxalomesaconate tautomerase
      K16514 galD; 4-oxalomesaconate tautomerase [EC:5.3.2.8]
  5.3.3 Transposing C=C bonds
    5.3.3.1 steroid Delta-isomerase
      K00070 HSD3B; 3beta-hydroxy-Delta5-steroid dehydrogenase / steroid Delta-isomerase [EC:1.1.1.145 5.3.3.1]
      K01822 ksi; steroid Delta-isomerase [EC:5.3.3.1]
      K16045 hsd; 3beta-hydroxy-Delta5-steroid dehydrogenase / steroid Delta-isomerase [EC:1.1.1.145 5.3.3.1]
      K26407 OPG174; Poxviridae/Iridoviridae 3beta-hydroxy-Delta5-steroid dehydrogenase / steroid Delta-isomerase [EC:1.1.1.145 5.3.3.1]
    5.3.3.2 isopentenyl-diphosphate Delta-isomerase
      K01823 idi, IDI; isopentenyl-diphosphate Delta-isomerase [EC:5.3.3.2]
    5.3.3.3 vinylacetyl-CoA Delta-isomerase
      K14534 abfD; 4-hydroxybutyryl-CoA dehydratase / vinylacetyl-CoA-Delta-isomerase [EC:4.2.1.120 5.3.3.3]
    5.3.3.4 muconolactone Delta-isomerase
      K03464 catC; muconolactone D-isomerase [EC:5.3.3.4]
    5.3.3.5 cholestenol Delta-isomerase
      K01824 EBP; cholestenol Delta-isomerase [EC:5.3.3.5]
    5.3.3.6 methylitaconate Delta-isomerase
      K20451 mii; methylitaconate Delta-isomerase [EC:5.3.3.6]
    5.3.3.7 aconitate Delta-isomerase
      K22002 ADI1; aconitate Delta-isomerase [EC:5.3.3.7]
      K22003 ais; aconitate Delta-isomerase [EC:5.3.3.7]
    5.3.3.8 Delta3-Delta2-enoyl-CoA isomerase
      K01825 fadB; 3-hydroxyacyl-CoA dehydrogenase / enoyl-CoA hydratase / 3-hydroxybutyryl-CoA epimerase / enoyl-CoA isomerase [EC:1.1.1.35 4.2.1.17 5.1.2.3 5.3.3.8]
      K07514 EHHADH; enoyl-CoA hydratase / 3-hydroxyacyl-CoA dehydrogenase / 3,2-trans-enoyl-CoA isomerase [EC:4.2.1.17 1.1.1.35 5.3.3.8]
      K07517 ECI1_2; Delta3-Delta2-enoyl-CoA isomerase [EC:5.3.3.8]
      K13238 ECI1, DCI; Delta3-Delta2-enoyl-CoA isomerase [EC:5.3.3.8]
      K13239 ECI2, PECI, ECI1; Delta3-Delta2-enoyl-CoA isomerase [EC:5.3.3.8]
      K18880 ECI3, HCD1; Delta3-Delta2-enoyl-CoA isomerase [EC:5.3.3.8]
    5.3.3.9 prostaglandin-A1 Delta-isomerase
    5.3.3.10 5-carboxymethyl-2-hydroxymuconate Delta-isomerase
      K01826 hpaF, hpcD; 5-carboxymethyl-2-hydroxymuconate isomerase [EC:5.3.3.10]
    5.3.3.11 isopiperitenone Delta-isomerase
    5.3.3.12 L-dopachrome isomerase
      K01827 DCT; dopachrome tautomerase [EC:5.3.3.12]
      K22203 DCE; dopachrome tautomerase [EC:5.3.3.12]
    5.3.3.13 polyenoic fatty acid isomerase
      K20706 PFI; polyenoic fatty acid isomerase [EC:5.3.3.13]
    5.3.3.14 trans-2-decenoyl-[acyl-carrier protein] isomerase
      K01716 fabA; 3-hydroxyacyl-[acyl-carrier protein] dehydratase / trans-2-decenoyl-[acyl-carrier protein] isomerase [EC:4.2.1.59 5.3.3.14]
      K18474 fabM; trans-2-decenoyl-[acyl-carrier protein] isomerase [EC:5.3.3.14]
    5.3.3.17 trans-2,3-dihydro-3-hydroxyanthranilate isomerase
      K06998 phzF; trans-2,3-dihydro-3-hydroxyanthranilate isomerase [EC:5.3.3.17]
    5.3.3.18 2-(1,2-epoxy-1,2-dihydrophenyl)acetyl-CoA isomerase
      K15866 paaG; 2-(1,2-epoxy-1,2-dihydrophenyl)acetyl-CoA isomerase [EC:5.3.3.18]
    5.3.3.19 3-[(4R)-4-hydroxycyclohexa-1,5-dien-1-yl]-2-oxopropanoate isomerase
      K19547 bacB; 3-[(4R)-4-hydroxycyclohexa-1,5-dien-1-yl]-2-oxopropanoate isomerase [EC:5.3.3.19]
    5.3.3.21 Delta3,5-Delta2,4-dienoyl-CoA isomerase
      K12663 ECH1; Delta3,5-Delta2,4-dienoyl-CoA isomerase [EC:5.3.3.21]
      K22587 DCI1; Delta3,5-Delta2,4-dienoyl-CoA isomerase [EC:5.3.3.21]
    5.3.3.22 lutein isomerase
      K11158 RPE65; retinoid isomerohydrolase / lutein isomerase [EC:3.1.1.64 5.3.3.22]
    5.3.3.23 S-methyl-5-thioribulose 1-phosphate isomerase
      K25035 rlp; S-methyl-5-thioribulose 1-phosphate isomerase [EC:5.3.3.23]
    5.3.3.24 neopinone isomerase
      K01828 NISO; neopinone isomerase [EC:5.3.3.24]
  5.3.4 Transposing S-S bonds
    5.3.4.1 protein disulfide-isomerase
      K03981 dsbC; thiol:disulfide interchange protein DsbC [EC:5.3.4.1]
      K08056 PDIA3, GRP58; protein disulfide-isomerase A3 [EC:5.3.4.1]
      K09580 PDIA1, P4HB; protein disulfide-isomerase A1 [EC:5.3.4.1]
      K09581 PDIA2; protein disulfide-isomerase A2 [EC:5.3.4.1]
      K09582 PDIA4, ERP72; protein disulfide-isomerase A4 [EC:5.3.4.1]
      K09583 PDIA5; protein disulfide-isomerase A5 [EC:5.3.4.1]
      K09584 PDIA6, TXNDC7; protein disulfide-isomerase A6 [EC:5.3.4.1]
      K09585 TMX3, TXNDC10; protein disulfide-isomerase [EC:5.3.4.1]
      K13984 TXNDC5, ERP46; thioredoxin domain-containing protein 5 [EC:5.3.4.1]
